Organism: Salmonella heidelberg (strain SL476)

Member: tRNA-cytidine(32) 2-sulfurtransferase, gene ttcA (SeHA_C1837), UniProt B4TIS7, EC 2.8.1.-
  cytidine(32) in tRNA + S-sulfanyl-L-cysteinyl-[cysteine desulfurase] + AH2 + ATP => 2-thiocytidine(32) in tRNA + L-cysteinyl-[cysteine desulfurase] + A + AMP + diphosphate + H(+) [RHEA:57048]
  Cofactors: Mg(2+), [4Fe-4S] cluster
  Location: Cytoplasm
  Evidence for the pathway: by sequence model

Pathway: tRNA modification in Salmonella heidelberg (strain SL476).
